# sibutramine
Type: synthetic organic, approved drug

Targets:
- CYP2B6 [CYP2B6] (inhibitor, inhibition; pIC50 5.8; human; PMID 23777987)
- DAT [SLC6A3] (inhibitor, inhibition, family selective; pKi 6.3; human)
- Kv4.3 [Kcnd3] (channel blocker; pIC50 4.7; rat; PMID 17312186)
- NET [SLC6A2] (inhibitor, inhibition, family selective; pKi 5.2; human)
- SERT [SLC6A4] (inhibitor, inhibition, family selective; pKi 6.0; human)